SBML model, repository Gen-Hotel/caf-hybrid-model: CAF-model (part 3 of 4)

Created by CaSQ 1.1.4

- LUBAC_complex: level 1 if csa41 = 1; otherwise 0
   inputs: TNF/TNFR1_complex (activates)
   References: PMID:14660645, PMID:18264787, PMID:11460167 Activated TAK1 phosphorylates IKK-beta proteins leading to activation of NF-κB downstream of HMGB1. PMID:21232017, PMID:21133840, PMID:17301840 PMID:24958845, PMID:24699077 The LUBAC complex ubiquitinates NEMO, a subunit of the IKK complex downstream of TNF and upregulates IkBa degradetion. PMID:11280761 VEGF signaling blocs TNF-α induced activation of IκB kinase (IKK complex).This decreased IKK activation correlated with the inhibition of IκBα phosphorylation and degradation of IκBα and IκBε in HPCs, and this inhibition is inhdependent o
- MAP3K7/TAB_complex: level 1 if sa350 = 1 or csa41 = 1; otherwise 0
   inputs: TRAF6 (activates), TNF/TNFR1_complex (activates)
- RYR2/TRDN/ASPH/HRC/CASQ2_complex: level 1 if sa1380 = 1 and csa136 = 1 and sa1388 = 1; otherwise 0
   inputs: CASQ2 (activates), RYR2/TRDN/ASPH_complex (activates), HRC (activates)
- PLCG1/IP3R_complex: level 1 if sa1015 = 1; otherwise 0
   inputs: PLCG1_phosphorylated (activates)
- Markers_of_fibroblast_activation_phenotype: level 1 if sa2 = 1 or sa3 = 1 or sa7 = 1 or sa105 = 1 or sa111 = 1 or sa110 = 1 or sa112 = 1 or sa469 = 1 or sa893 = 1; otherwise 0
   inputs: ACTA1 (activates), TNC (activates), FAP (activates), CNN1 (activates), MYL12A (activates), EDN1 (activates), TAGLN2 (activates), CAV3 (activates), MIR221_antisense_rna (activates)
- ACTA1: level 1 if (sa10 = 1 or sa3 = 1 or sa437 = 1 or csa69 = 1) and sa103 = 1; otherwise 0
   inputs: ACTA1_rna (activates), TGFB3_extracellular (activates), TNC (activates), AKT1S1_phosphorylated (activates), ITGA11/ITGB1_complex_Cytosol_active (activates)
- TNC: level 1 if sa488 = 1; otherwise 0
   inputs: TNC_rna (activates)
- FAP: level 1 if sa124 = 1; otherwise 0
   inputs: FAP_rna (activates)
- TGFB3_extracellular: level 1 if (csa65 = 1 or csa66 = 1 or csa77 = 1) and csa78 = 1; otherwise 0
   inputs: Large_Latent_Complex_complex_extracellular (activates), ITGAV/ITGB3_complex_Cytosol_active (activates), ITGAV/ITGB5_complex_Cytosol_active (activates), ITGAV/ITGB6_complex_Cytosol_active (activates)
- Growth_factors_production_phenotype: level 1 if sa24 = 1 or sa152 = 1 or sa746 = 1 or sa744 = 1 or sa1216 = 1 or sa1221 = 1 or sa1223 = 1 or csa108 = 1 or sa1222 = 1; otherwise 0
   inputs: EGF_Cytosol (activates), CTGF_Cytosol (activates), FGF7 (activates), PDGF_Cytosol (activates), FGF2_Secreted compartment (activates), IGF2_Secreted compartment (activates), HGF_Secreted compartment (activates), Large_Latent_Complex_complex_Secreted compartment (activates), IGF1_Secreted compartment (activates)
- Tumor_growth_phenotype: level 1 if sa7 = 1 or sa186 = 1 or sa94 = 1 or sa1130 = 1 or sa1157 = 1 or sa1158 = 1 or sa1166 = 1 or sa19 = 1 or sa1271 = 1 or sa85 = 1 or sa35 = 1 or sa913 = 1 or sa771 = 1 or sa1218 = 1; otherwise 0
   inputs: FAP (activates), SPP1 (activates), HIF1A (activates), M_gln_L_c_simple_molecule (activates), CDC42EP3 (activates), SEPTINE4 (activates), CXCL12_Secreted compartment (activates), Growth_factors_production_phenotype (activates), M_bhb_m_simple_molecule (activates), M_lac_L_e_simple_molecule (activates), Reactive_stroma_phenotype (activates), MIR211_antisense_rna (activates), ETS2_phosphorylated (activates), AREG_Secreted compartment (activates)
- EGF_Cytosol: level 1 if sa1032 = 1; otherwise 0
   inputs: EGF_rna (activates)
- Immune_system_modulation_phenotype: level 1 if sa131 = 1 or sa71 = 1 or sa28 = 1; otherwise 0
   inputs: PGE2_simple_molecule_Secreted compartment (activates), S100A4 (activates), Cytokine_production_phenotype (activates)
- Cytokine_production_phenotype: level 1 if sa151 = 1 or sa154 = 1 or sa155 = 1 or sa176 = 1 or sa175 = 1 or sa181 = 1 or sa1166 = 1 or sa985 = 1 or sa989 = 1 or sa1278 = 1 or sa1276 = 1; otherwise 0
   inputs: PPBP (activates), CXCL8 (activates), CCL11 (activates), CCL47 (activates), CXCL1 (activates), CXCL2 (activates), CXCL12_Secreted compartment (activates), CCL8 (activates), TSLP (activates), IL11 (activates), IL1B_Secreted compartment (activates)
- ECM_regulation_phenotype: level 1 if sa2 = 1 or sa33 = 1 or sa34 = 1 or sa10 = 1 or sa67 = 1 or sa7 = 1 or sa43 = 1 or sa1224 = 1 or sa1225 = 1; otherwise 0
   inputs: ACTA1 (activates), FN_Cytosol (activates), MMPs (activates), TGFB3_extracellular (activates), Collagens_Cytosol (activates), FAP (activates), LOX (activates), Collagens_Secreted compartment (activates), FN_Secreted compartment (activates)
- FN_Cytosol: level 1 if sa108 = 1; otherwise 0
   inputs: FN_rna (activates)
- MMPs: level 1 if sa774 = 1 or sa562 = 1 or sa627 = 1 or sa563 = 1; otherwise 0
   inputs: MMP9 (activates), MMP2 (activates), MMP13 (activates), MMP14 (activates)
- Reactive_stroma_phenotype: level 1 if sa729 = 1 or sa32 = 1; otherwise 0
   inputs: VEGFA_Cytosol (activates), ECM_regulation_phenotype (activates)
- Tumor_invasion_phenotype: level 1 if sa903 = 1 or sa468 = 1 or sa1034 = 1 or sa1038 = 1 or sa85 = 1 or sa1278 = 1 or sa35 = 1 or sa1213 = 1 or sa1211 = 1; otherwise 0
   inputs: SATB2 (activates), WNT7 (activates), STC1 (activates), POSTN_Cytosol (activates), M_lac_L_e_simple_molecule (activates), IL11 (activates), Reactive_stroma_phenotype (activates), SERPINE1 (activates), IL6_Secreted compartment (activates)
- LOX: level 1 if sa669 = 1; otherwise 0
   inputs: LOX_rna (activates)
- GLI1: level 1 if sa922 = 1; otherwise 0
   inputs: GLI1_rna (activates)
- SERPINE1_rna: level 1 if csa1 = 1 and sa10 = 1; otherwise 0
   inputs: YAP1/WWTR1_complex (activates), TGFB3_extracellular (activates)
- Fibrosis_phenotype: level 1 if sa3 = 1 or sa67 = 1 or sa1224 = 1; otherwise 0
   inputs: TNC (activates), Collagens_Cytosol (activates), Collagens_Secreted compartment (activates)
- Plasmin: level 1 if sa59 = 1; otherwise 0
   inputs: PLG (activates)
- Matrix_degradation_phenotype: level 1 if sa60 = 1 or sa34 = 1; otherwise 0
   inputs: Plasmin (activates), MMPs (activates)
- Angiogenesis_phenotype: level 1 if sa63 = 1 or sa186 = 1 or sa744 = 1 or sa744 = 1 or sa1157 = 1 or sa1158 = 1 or sa784 = 1 or sa1137 = 1 or sa1211 = 1 or sa1216 = 1 or sa1166 = 1 or sa1278 = 1 or sa1359 = 1; otherwise 0
   inputs: IL6_Cytosol (activates), SPP1 (activates), PDGF_Cytosol (activates), CDC42EP3 (activates), SEPTINE4 (activates), EMILIN1 (activates), VEGFA_Secreted compartment (activates), IL6_Secreted compartment (activates), FGF2_Secreted compartment (activates), CXCL12_Secreted compartment (activates), IL11 (activates), IL15 (activates)
- IL6_Cytosol: level 1 if sa162 = 1 and sa93 = 1; otherwise 0
   inputs: IL6_rna (activates), ROS_production_phenotype (activates)
- Collagens_Cytosol: level 1 if sa171 = 1 and sa3 = 1; otherwise 0
   inputs: Collagens_rna (activates), TNC (activates)
- Fibroblast_markers_phenotype: level 1 if sa71 = 1 or sa2 = 1 or sa7 = 1 or csa2 = 1; otherwise 0
   inputs: S100A4 (activates), ACTA1 (activates), FAP (activates), ITGA1/ITGB1_complex_Cytosol (activates)
- S100A4: level 1 if sa476 = 1; otherwise 0
   inputs: S100A4_rna (activates)
- Formation_of_basement_membrane_phenotype: level 1 if sa1224 = 1; otherwise 0
   inputs: Collagens_Secreted compartment (activates)
- L_LACt2r: level 1 if (sa93 = 1 or sa94 = 1) and sa90 = 1; otherwise 0
   inputs: L_LACt2r_rna (activates), ROS_production_phenotype (activates), HIF1A (activates)
- M_lac_L_e_simple_molecule: level 1 if sa87 = 1 and sa82 = 1; otherwise 0
   inputs: M_lac_L_c_simple_molecule (activates), L_LACt2r (activates)
- M_lac_L_c_simple_molecule: level 1 if sa1184 = 1 and sa422 = 1; otherwise 0
   inputs: M_pyr_c_simple_molecule (activates), LDH_L (activates)
- L_LACt2r_rna: level 1 if sa94 = 1; otherwise 0
   inputs: HIF1A (activates)
- SIRT3: level 1 if sa1399 = 1; otherwise 0
   inputs: SIRT3_rna (activates)
- ROS_production_phenotype: level 1 if (csa115 = 1 or sa1081 = 1) and sa469 = 0 and sa1095 = 0 and sa1047 = 0; otherwise 0
   inputs: CAV3 (inhibits), TFAM (inhibits), SQSTM1 (inhibits), NADPH oxidase_4_complex (activates), SOD2 (activates)
- HIF1A: level 1 if sa95 = 1 and sa1419 = 0; otherwise 0
   inputs: HIF1A_rna (activates), PHD (inhibits)
- HIF1A_rna: level 1 if sa938 = 1 and sa1000 = 0; otherwise 0
   inputs: Hypoxia_phenotype (activates), JUND (inhibits)
- GLCt1r: level 1 if sa1101 = 1; otherwise 0
   inputs: GLCt1r_rna (activates)
- M_glc_D_c_simple_molecule: level 1 if sa99 = 1 and sa98 = 1; otherwise 0
   inputs: M_glc_D_e_simple_molecule (activates), GLCt1r (activates)
- ACTA1_rna: level 1 if sa102 = 1 or csa12 = 1 or sa751 = 1 or sa47 = 1 or sa930 = 1 or sa93 = 1; otherwise 0
   inputs: LPA_simple_molecule (activates), SMAD3/SMAD4_complex (activates), HGF_extracellular (activates), GLI1 (activates), GLI2 (activates), ROS_production_phenotype (activates)
- CNN1: level 1 if sa106 = 1; otherwise 0
   inputs: CNN1_rna (activates)
- CNN1_rna: level 1 if sa102 = 1; otherwise 0
   inputs: LPA_simple_molecule (activates)
- FN_rna: level 1 if sa102 = 1 or sa167 = 1 or sa586 = 1 or sa47 = 1 or sa930 = 1; otherwise 0
   inputs: LPA_simple_molecule (activates), LGALS1 (activates), SP1 (activates), GLI1 (activates), GLI2 (activates)
- EDN1: level 1 if sa118 = 1; otherwise 0
   inputs: EDN1_rna (activates)
- MYL12A: level 1 if sa116 = 1; otherwise 0
   inputs: MYL12A_rna (activates)
- TAGLN2: level 1 if sa120 = 1; otherwise 0
   inputs: TAGLN2_rna (activates)
- ACTG2: level 1 if sa115 = 1; otherwise 0
   inputs: ACTG2_rna (activates)
- ACTG2_rna: level 1 if sa102 = 0; otherwise 0
   inputs: LPA_simple_molecule (inhibits)
- MYL12A_rna: level 1 if sa102 = 1; otherwise 0
   inputs: LPA_simple_molecule (activates)
- EDN1_rna: level 1 if sa102 = 1; otherwise 0
   inputs: LPA_simple_molecule (activates)
- TAGLN2_rna: level 1 if sa102 = 1; otherwise 0
   inputs: LPA_simple_molecule (activates)
- FAP_rna: level 1 if sa167 = 1 or csa12 = 1 or sa751 = 1 or sa694 = 1; otherwise 0
   inputs: LGALS1 (activates), SMAD3/SMAD4_complex (activates), HGF_extracellular (activates), OSM (activates)
- PTGS2: level 1 if sa163 = 1; otherwise 0
   inputs: PTGS2_rna (activates)
- PGE2_simple_molecule_Secreted compartment: level 1 if sa1264 = 1 and sa128 = 1; otherwise 0
   inputs: phospholipid_simple_molecule (activates), PTGS2 (activates)
- PPBP: level 1 if sa504 = 1; otherwise 0
   inputs: PPBP_rna (activates)
- CTGF_Cytosol: level 1 if sa804 = 1; otherwise 0
   inputs: CTGF_rna (activates)
- CXCL8: level 1 if sa160 = 1; otherwise 0
   inputs: CXCL8_rna (activates)
- CCL11: level 1 if sa158 = 1; otherwise 0
   inputs: CCL11_rna (activates)
- CCL11_rna: level 1 if sa534 = 1; otherwise 0
   inputs: IL1A (activates)
- CXCL8_rna: level 1 if sa534 = 1 or sa302 = 1; otherwise 0
   inputs: IL1A (activates), NFkB_Cytosol_active (activates)
- IL6_rna: level 1 if sa534 = 1 or sa302 = 1 or sa10 = 1 or csa40 = 1 or sa694 = 1; otherwise 0
   inputs: IL1A (activates), NFkB_Cytosol_active (activates), TGFB3_extracellular (activates), PGE2/PTGER2_complex (activates), OSM (activates)
- PTGS2_rna: level 1 if sa534 = 1 or sa302 = 1; otherwise 0
   inputs: IL1A (activates), NFkB_Cytosol_active (activates)
- CCL2_rna: level 1 if sa167 = 1 or sa464 = 1 or sa302 = 1; otherwise 0
   inputs: LGALS1 (activates), STAT3_phosphorylated (activates), NFkB_Cytosol_active (activates)
- Collagens_rna: level 1 if (sa167 = 1 or sa586 = 1 or sa529 = 1 or sa930 = 1 or sa47 = 1) and csa12 = 1 and csa57 = 1; otherwise 0
   inputs: LGALS1 (activates), SMAD3/SMAD4_complex (activates), EP300/CREBBP_complex (activates), SP1 (activates), ERK1/2_phosphorylated (activates), GLI2 (activates), GLI1 (activates)
- CXCL1_rna: level 1 if sa302 = 1; otherwise 0
   inputs: NFkB_Cytosol_active (activates)
- CXCL1: level 1 if sa174 = 1; otherwise 0
   inputs: CXCL1_rna (activates)
- CCL47: level 1 if sa180 = 1; otherwise 0
   inputs: CCL47_rna (activates)
- CCL8_rna: level 1 if sa10 = 1; otherwise 0
   inputs: TGFB3_extracellular (activates)
- CCL47_rna: level 1 if sa179 = 1 and sa771 = 1; otherwise 0
   inputs: CC47_gene (activates), ETS2_phosphorylated (activates)
- CXCL2: level 1 if sa182 = 1; otherwise 0
   inputs: CXCL2_rna (activates)
- CXCL2_rna: level 1 if sa302 = 1; otherwise 0
   inputs: NFkB_Cytosol_active (activates)
- SPP1: level 1 if sa740 = 1; otherwise 0
   inputs: SPP1_rna (activates)
- SMAD2_phosphorylated: level 1 if (sa573 = 1 or csa13 = 1 or sa93 = 1) and sa248 = 1; otherwise 0
   inputs: SMAD2 (activates), ILK_Cytosol_active (activates), TGFB/TGFBR1-2_complex (activates), ROS_production_phenotype (activates)
- SMAD4: level 1 if sa10 = 1; otherwise 0
   inputs: TGFB3_extracellular (activates)
- SMAD2: level 1 if sa10 = 1; otherwise 0
   inputs: TGFB3_extracellular (activates)
- SMAD3: level 1 if sa10 = 1; otherwise 0
   inputs: TGFB3_extracellular (activates)
- TGFB3_rna: level 1 if sa529 = 1 or csa13 = 1 or sa1042 = 1; otherwise 0
   inputs: ERK1/2_phosphorylated (activates), TGFB/TGFBR1-2_complex (activates), HSF1 (activates)
- TGFBR2_rna: level 1 if sa1360 = 0 and sa1359 = 0 and sa1358 = 0; otherwise 0
   inputs: IL18 (inhibits), IL15 (inhibits), IL12 (inhibits)
- TGFBR2: level 1 if sa256 = 1; otherwise 0
   inputs: TGFBR2_rna (activates)
- SMAD7: level 1 if sa479 = 0; otherwise 0
   inputs: MIR21_antisense_rna (inhibits)
- SMAD3_phosphorylated: level 1 if (csa13 = 1 or sa93 = 1) and sa252 = 1; otherwise 0
   inputs: SMAD3 (activates), TGFB/TGFBR1-2_complex (activates), ROS_production_phenotype (activates)
- TIMP1_rna: level 1 if csa12 = 1 or sa464 = 1 or sa534 = 1; otherwise 0
   inputs: SMAD3/SMAD4_complex (activates), STAT3_phosphorylated (activates), IL1A (activates)
- TIMP1: level 1 if sa271 = 1; otherwise 0
   inputs: TIMP1_rna (activates)
- EGFR: level 1 if sa794 = 1; otherwise 0
   inputs: EGFR_rna (activates)
- PDGFRA: level 1 if sa743 = 1; otherwise 0
   inputs: PDGFRA_rna (activates)
- IkB_phosphorylated: level 1 if csa29 = 1 or csa23 = 1; otherwise 0
   inputs: RELA/p50/NFKBIA_complex (activates), IkB/RELB/p50_complex (activates)
   PMID 15145317
   References: PMID:15145317 The activated IKK complex catalyzes the phosphorylation of IkBs (at sites equivalent to Ser32 and Ser36 of IkBa), polyubiquitination (at sites equivalent to Lys21 and Lys22 of IkBa) and subsequent degradation by the 26S proteasome. The released NF-kB dimers (in this pathway, most commonly the p50– RelA dimer) translocate to the nucleus, bind DNA and activate gene transcription.
- NFkB_Cytosol: level 1 if csa25 = 1 or csa27 = 1; otherwise 0
   inputs: IkBkG/p50_complex (activates), RELA/p50_complex (activates)
- NFkB_Cytosol_active: level 1 if (sa573 = 1 or sa938 = 1) and sa301 = 1; otherwise 0
   inputs: NFkB_Cytosol (activates), ILK_Cytosol_active (activates), Hypoxia_phenotype (activates)
- IRAK1_phosphorylated: level 1 if csa131 = 1 or csa132 = 1; otherwise 0
   inputs: IL1R_complex_Cytosol (csa131) (activates), IL1R_complex_Cytosol (csa132) (activates)
   PMID 12620219
   References: PMID:12620219 MyD88 mediates a close interaction of the two related IRAK molecules, which is essential to allow IRAK-4 to phosphorylate IRAK-1. Phosphorylation of IRAK-1 reduces its affinity for MyD88, while increasing its affinity for TRAF6
- TRAF6: level 1 if sa347 = 1; otherwise 0
   inputs: IRAK1_phosphorylated (activates)
   PMID 14660645, PMID 18264787, PMID 12620219, PMID 12150927
   References: PMID:14660645, PMID:18264787, PMID:12620219 IRAK-1 interacts with the downstream adaptor TRAF6, resulting in formation of a complex that also includes TAK1 and TAB2. IRAK-1 mediates the translocation of TRAF6, TAK1, and TAB2 to the cytosol, where they form a multiprotein complex with other cytosolic proteins, which are needed for stimulation of TAK1 kinase activity. PMID:12150927 IRAK3 (IRAK-M) is a negative regulator of Toll-like receptor signaling in macrophages. It prevented dissociation of IRAK and IRAK-4 from MyD88 and formation of IRAK-TRAF6 complexes.
- LDH_L: level 1 if sa1236 = 1; otherwise 0
   inputs: LDH_L_rna (activates)
- PLAU: level 1 if sa728 = 1; otherwise 0
   inputs: proPLAU_extracellular (activates)
- PIP2_simple_molecule: level 1 if sa435 = 1 and sa767 = 1; otherwise 0
   inputs: PIP3_simple_molecule (activates), PTEN (activates)
- PIP3_simple_molecule: level 1 if sa434 = 1 and sa446 = 1; otherwise 0
   inputs: PIP2_simple_molecule (activates), p110 (activates)
- ARHGEF7: level 1 if csa14 = 1 or sa846 = 1 or csa110 = 1; otherwise 0
   inputs: PDGF/PDGFRA_complex (activates), GAB1_phosphorylated (activates), GAST/CCKBR_complex (activates)
   PMID 16713974, PMID 11907067, PMID 15536084, PMID 10426994 
   References: PMID:16713974 TLR signaling activates and IFNG inhibits PI3K pathway PMID:11907067, PMID:15536084 SYK kinaze directly interacts with PI3K(p85) and activates perforin granule movement and polarization via PI3K /RAC1/PAK1/MEK /ERK pathway PMID:10426994 Phosphorylated DAP10 directly interacts with regulatory subunit (p85) of PI3K and activates downstream pathway.
- p110: level 1 if sa445 = 1; otherwise 0
   inputs: ARHGEF7 (activates)
- Migration_into_the_tumor_phenotype: level 1 if (sa10 = 1 or sa437 = 1 or sa14 = 1 or sa843 = 1 or sa468 = 1 or sa1158 = 1 or sa692 = 1 or sa885 = 1 or sa903 = 1) and sa284 = 0; otherwise 0
   inputs: TGFB3_extracellular (activates), MIF (inhibits), AKT1S1_phosphorylated (activates), PDGF_extracellular (activates), FRS2_phosphorylated (activates), WNT7 (activates), SEPTINE4 (activates), Actomyosin_contractility_phenotype (activates), CFL1 (activates), SATB2 (activates)
- p38_phosphorylated: level 1 if sa390 = 1 or sa10 = 1; otherwise 0
   inputs: TNF (activates), TGFB3_extracellular (activates)
   PMID 11875494, PMID 20435894, PMID 10925299, PMID 23508573, PMID 12811837, PMID 16713974
   References: PMID:11875494 IL10-induced p38 phosphorylation. PMID:20435894 SHIP inhibit MAPKp38 activation and prevent MKNK1 phosphorylation by inhibiting the p38MAPK pathway downstream of IL10. PMID:10925299 IL13 induces p38 MAPK phosphorilation and activation, p38 MAPK participates in arginase activation downstream of IL13. PMID:23508573 HMGB1 induces activation (phosphorylation) of p38 via TLR4. PMID:12811837, PMID:16713974 TLR signaling can induces STAT1 phosphorylation via p38 and potentiate IFNG signaling. PMID:16713974 TLR2 activates (induces phosphorylation of) ERKs, JNKs, and p38 rapid
- STAT3_phosphorylated: level 1 if (sa635 = 1 or sa725 = 1 or sa1274 = 1 or sa694 = 1) and sa693 = 1; otherwise 0
   inputs: STAT3 (activates), ROCK (activates), JAK2_phosphorylated (activates), JAK1_phosphorylated (activates), OSM (activates)
- CAV3: level 1 if sa940 = 1 and sa1095 = 1 and sa938 = 0 and sa10 = 0; otherwise 0
   inputs: CAV3_rna (activates), Hypoxia_phenotype (inhibits), TFAM (activates), TGFB3_extracellular (inhibits)
- AKT1S1_phosphorylated: level 1 if csa48 = 1 or sa573 = 1 or csa82 = 1 or csa91 = 1; otherwise 0
   inputs: PIP3/PDKP1_complex (activates), ILK_Cytosol_active (activates), CDC42_complex (activates), RAC1_2_complex (activates)
- CCDC88A_phosphorylated: level 1 if sa437 = 1; otherwise 0
   inputs: AKT1S1_phosphorylated (activates)
- S100A4_rna: level 1 if csa11 = 1 or csa12 = 1; otherwise 0
   inputs: SMAD2/SMAD4_complex (activates), SMAD3/SMAD4_complex (activates)
- MIR21_antisense_rna: level 1 if sa10 = 1; otherwise 0
   inputs: TGFB3_extracellular (activates)
- TNC_rna: level 1 if csa12 = 1 or sa586 = 1 or sa592 = 1 or sa694 = 1; otherwise 0
   inputs: SMAD3/SMAD4_complex (activates), SP1 (activates), ETS1 (activates), OSM (activates)
- CXCL12_rna: level 1 if (sa10 = 1 or sa751 = 1 or sa94 = 1 or sa1042 = 1) and sa1000 = 0; otherwise 0
   inputs: TGFB3_extracellular (activates), HGF_extracellular (activates), JUND (inhibits), HIF1A (activates), HSF1 (activates)
- BMP4_rna: level 1 if sa10 = 1; otherwise 0
   inputs: TGFB3_extracellular (activates)
- BMP4: level 1 if sa493 = 1; otherwise 0
   inputs: BMP4_rna (activates)
- IL6R_rna: level 1 if sa10 = 1; otherwise 0
   inputs: TGFB3_extracellular (activates)
- gp130_rna: level 1 if sa10 = 1; otherwise 0
   inputs: TGFB3_extracellular (activates)
- CXCL5: level 1 if sa506 = 1; otherwise 0
   inputs: CXCL5_rna (activates)
- PPBP_rna: level 1 if sa10 = 1; otherwise 0
   inputs: TGFB3_extracellular (activates)
- CXCL5_rna: level 1 if sa10 = 1; otherwise 0
   inputs: TGFB3_extracellular (activates)
- gp130: level 1 if sa501 = 1; otherwise 0
   inputs: gp130_rna (activates)
- IL6R: level 1 if sa500 = 1; otherwise 0
   inputs: IL6R_rna (activates)
- SMURF1: level 1 if sa1353 = 1; otherwise 0
   inputs: SMURF1_rna (activates)
- SMURF2: level 1 if sa1352 = 1; otherwise 0
   inputs: SMURF2_rna (activates)
- EP300: level 1 if sa518 = 1; otherwise 0
   inputs: EP300_rna (activates)
- EP300_rna: level 1 if sa519 = 1; otherwise 0
   inputs: EGR1 (activates)
- EGR1: level 1 if sa10 = 1; otherwise 0
   inputs: TGFB3_extracellular (activates)
- ERK1/2_phosphorylated: level 1 if csa17 = 1 or csa41 = 1 or csa43 = 1 or sa534 = 1 or sa10 = 1 or sa837 = 1; otherwise 0
   inputs: MIF/CD74_complex (activates), TNF/TNFR1_complex (activates), TNF/TNFR2_complex (activates), IL1A (activates), TGFB3_extracellular (activates), MEK1/2_phosphorylated (activates)
- Fibroblast_proliferation_phenotype: level 1 if sa10 = 1 and sa13 = 1 or sa102 = 1 or sa529 = 1 or sa586 = 1 or csa16 = 1 or sa802 = 1 or sa887 = 1 or csa96 = 1 or csa111 = 1 or sa938 = 1; otherwise 0
   inputs: TGFB3_extracellular (activates), EGF_extracellular (activates), LPA_simple_molecule (activates), ERK1/2_phosphorylated (activates), SP1 (activates), EGFR_complex (activates), CTGF_extracellular (activates), MIR155_antisense_rna (activates), HGF/MET_complex (activates), PKC/DAG_complex (activates), Hypoxia_phenotype (activates)
- IL1B_rna: level 1 if sa302 = 1; otherwise 0
   inputs: NFkB_Cytosol_active (activates)
- TSLP_rna: level 1 if sa302 = 1; otherwise 0
   inputs: NFkB_Cytosol_active (activates)
- MMP2: level 1 if sa563 = 1; otherwise 0
   inputs: MMP14 (activates)
- MMP14: level 1 if sa565 = 1; otherwise 0
   inputs: MMP14_rna (activates)
- MMP14_rna: level 1 if sa302 = 1 or csa69 = 1; otherwise 0
   inputs: NFkB_Cytosol_active (activates), ITGA11/ITGB1_complex_Cytosol_active (activates)
- ILK_Cytosol: level 1 if sa10 = 1; otherwise 0
   inputs: TGFB3_extracellular (activates)
- ILK_Cytosol_active: level 1 if (csa61 = 1 or sa435 = 1 or csa62 = 1) and sa572 = 1; otherwise 0
   inputs: ILK_Cytosol (activates), ITGA2/ITGB1_complex_Cytosol_active (activates), PIP3_simple_molecule (activates), ITGA1/ITGB1_complex_Cytosol_active (activates)
- TGFBR2_ubiquitinated: level 1 if sa258 = 1 and sa573 = 0; otherwise 0
   inputs: TGFBR2 (activates), ILK_Cytosol_active (inhibits)
- SP1: level 1 if sa186 = 1 and csa12 = 1; otherwise 0
   inputs: SPP1 (activates), SMAD3/SMAD4_complex (activates)
- ITGB5: level 1 if sa590 = 1; otherwise 0
   inputs: ITGB5_rna (activates)
- ITGB5_rna: level 1 if sa586 = 1 or csa12 = 1; otherwise 0
   inputs: SP1 (activates), SMAD3/SMAD4_complex (activates)
- ETS1: level 1 if csa12 = 1; otherwise 0
   inputs: SMAD3/SMAD4_complex (activates)
- PTK2_phosphorylated_phosphorylated: level 1 if sa597 = 1; otherwise 0
   inputs: PTK2_phosphorylated (activates)
- PTK2_phosphorylated: level 1 if csa61 = 1 or csa62 = 1 or csa65 = 1 or csa66 = 1 or csa46 = 1 or sa1389 = 1; otherwise 0
   inputs: ITGA2/ITGB1_complex_Cytosol_active (activates), ITGA1/ITGB1_complex_Cytosol_active (activates), ITGAV/ITGB3_complex_Cytosol_active (activates), ITGAV/ITGB5_complex_Cytosol_active (activates), PLAU/PLAUR/GP130_complex (activates), Ca2+_active_simple_molecule (activates)
- SRC_phosphorylated: level 1 if sa596 = 1 and sa469 = 0; otherwise 0
   inputs: PTK2_phosphorylated_phosphorylated (activates), CAV3 (inhibits)